SynGO synapse annotation of Rapgef4
GO-CAM causal activity model. Organism: Mus musculus.
Rationale: Fig.2: "cAMP-mediated potentiation of transmitter release is impaired in Epac2-/- mice" Fig.3: "MF-LTP is impaired in Epac2-/- mice. A, Time course of MF-LTP in Epac2+/+ mice" Fig.7: "Functional estimates of the total number of synaptic vesicles available for release in Epac2+/+ and Epac2-/- MF boutons" - " these data indicate that N, the number of readily releasable vesicles, is significantly reduced in Epac2-/- mice... This study proposes a novel mechanism for enhancement of transmitter release at MF synapses involving a noncanonical cAMP target and uncovers a novel role for Epac2 as a synapse-specific regulator of the RRP of vesicles." Note: LTP in the MF->CA3 synapse is known to be mediated by a presynaptic mechanism.. Experimental description: - "Epac2-/- mice were obtained (from S. Seino, Kobe University, J..."

Annotated activities:
1. activity of Rapgef4 [knockout, patch-clamp recording: PMID 25904804]
   part of: regulation of synaptic vesicle cycle (occurs in hippocampal mossy fiber to CA3 synapse) [PMID 25904804]

Gene products: Rapgef4